Target: PGK2
Organism: Homo sapiens
Identifier: P07205
Protein name: Phosphoglycerate kinase 2

Regulation collected from pathway and interaction resources:
Binding partners, no direction known: PGK1 [HINT, IntAct; PMID 33961781, 35271311, 28514442]

Intercellular roles and location: intracellular